probable methionine aminopeptidase (PA2748); also called mapB

Organism: Pseudomonas aeruginosa PAO1
Location: Cytoplasmic
General function: proteolysis
Specific function: metalloexopeptidase activity, aminopeptidase activity